Organism: Homo sapiens

Ligands in cell-cell communication lists:
- APOA1 (Apolipoprotein A-I): listed by CellChatDB v2, CellPhoneDB v5, OmniPath ligrecextra; ApoA signalling; cell-cell contact; Signaling by Apolipoprotein; ligand-receptor; PMID 27477018
- APOA2 (Apolipoprotein A-II): listed by CellChatDB v2, CellPhoneDB v5, OmniPath ligrecextra; ApoA signalling; cell-cell contact; Signaling by Apolipoprotein; ligand-receptor; PMID 27477017
- APOB (Apolipoprotein B-100): listed by CellChatDB v2, CellPhoneDB v5, OmniPath ligrecextra; ApoB signalling; cell-cell contact; Signaling by Apolipoprotein; ligand-receptor; PMID 27477016
- APOE (Apolipoprotein E): listed by CellChatDB v2, CellPhoneDB v5, OmniPath ligrecextra; ApoE signalling; cell-cell contact; Signaling by Apolipoprotein; ligand-receptor; PMID 27477015
- APP (Amyloid-beta precursor protein): listed by CellChatDB v2, CellPhoneDB v5, OmniPath ligrecextra; APP signalling; cell-cell contact; Signaling by Amyloid-beta precursor protein; ligand-receptor; PMID 27477013
- CLU (Clusterin): listed by CellPhoneDB v5, OmniPath ligrecextra; ligand-receptor; PMID 27477014

Receptor: TREM2+TYROBP